Possible Homo sapiens genes, matched automatically to the figure's text: ATG14, ATG13, ATG10, ATR, ATG5

Caption: Diagram depicting the main proposed events in the autophagy pathway. (A) Initiation of autophagy. Autophagy is initiated by protein kinases and developmental and environmental signals. Autophagy induction and nucleation involve the autophagy-related gene 1 (ATG1) complex that is negatively controlled by target of rapamycin (TOR) kinase and activated by sucrose nonfermenting-1-related protein kinase 1 (SnRK1) kinase. (B) Regulation of autophagy in autophagosome expansion and maturation. Multiple regulatory mechanisms are involved in autophagy processes, including phytohormones, secondary messengers, and transcriptional and epigenetic regulators. (C) Crosstalk between autophagy and the ubiquitin-proteasome pathway (UPS). Ubiquitinated substrates are precisely identified and degraded by the UPS and autophagy pathways, respectively. This figure was created by BioRender (https://biorender.com/).
Paper: Molecular Mechanisms of Autophagy Regulation in Plants and Their Applications in Agriculture. Jia-Jian Cao, et al. Front Plant Sci. 2020;11:618944. PMC7921839, F2
Pathway figure: Diagram depicting the main proposed events in the autophagy pathway
